Possible Homo sapiens genes, matched automatically to the figure's text: MAPK9, MAPK8, MAPK11, ESR1, MAPK1, MAPK3, AKT2, MAPK10, MAPK14, MAPK12, AKT1, AKT3, MAPK13

Caption: Pathways regulating Leydig cell division activated by soy isoflavones. Present results indicate that the mitogenic action of genistein is mediated by estrogen receptors acting in concert with the phosphatidylinositol 3-kinase/AKT (PIK3/AKT) signal transduction pathway and the pathway mediated by MAPK. ESR-genistein complexes may act through estrogen-response elements in the nucleus to regulate gene expression and/or induce protein-protein interactions in the PIK3/AKT- and MAPK-mediated signaling pathways to influence kinase activation affecting cell-cycle progression. Modulation of proliferative activity in developing Leydig cells potentially alters the number of Leydig cells in the adult testis and affects intratesticular and serum testosterone (T) levels. N, nucleus.
Paper: Developmental Exposures of Male Rats to Soy Isoflavones Impact Leydig Cell Differentiation. Jessica D. Sherrill, et al. Biol Reprod. 2010 Sep 1;83(3):488-501. PMC6366397, Fig. 11
Pathway figure: Pathways regulating Leydig cell division activated by soy isoflavones
